TGFBI
Type: protein
Organism: Homo sapiens
Identifier: Q15582
Protein name: Transforming growth factor-beta-induced protein ig-h3

Curated causal relations that act on it:
1. KLF10 (Krueppel-like factor 10) increases the expression of TGFBI by transcriptional regulation.
  Evidence (PMID 18359287; Homo sapiens, HEK-293 cell): Analyzing the mechanism of TGFBI up-regulation in clear cell carcinoma, we identified a novel VHL target, a Kruppel-like transcriptional factor 10 (KLF10). The TGFBI promoter, which we isolated and studied in Luc-reporter assay, was induced by KLF10 but not hypoxia.